Ras-related protein Rab-32
KEGG ortholog K07918
Symbol: RAB32

[Diseases]
Parkinson disease (H00057)

[Functional classification]
KEGG Orthology (KO) > Brite Hierarchies > Protein families: genetic information processing > Membrane trafficking
KEGG Orthology (KO) > Brite Hierarchies > Protein families: signaling and cellular processes > GTP-binding proteins
Membrane trafficking > Others > Specific organelles associated proteins > Melanosome
Membrane trafficking > Others > Specific organelles associated proteins > Mitochondrion
GTP-binding proteins > Small (monomeric) G-proteins > Rab Family > Rab29/32/38 [OT]

[Genes in model organisms]
Homo sapiens (human): RAB32
Mus musculus (house mouse): Rab32
Drosophila melanogaster (fruit fly): Rab32
Caenorhabditis elegans (nematode): glo-1
Rattus norvegicus (rat): Rab32
Danio rerio (zebrafish): rab32b, rab32a

[References]
Alto NM et al. Rab32 is an A-kinase anchoring protein and participates in mitochondrial dynamics. J Cell Biol 158:659-68 (2002) doi:10.1083/jcb.200204081
